Urea degradation in Staphylococcus aureus (strain JH1)

Class: Nitrogen metabolism

Sub-pathway: CO(2) and NH(3) from urea (urease route)
Step 1 of 1: Urease subunit gamma, gene ureA (SaurJH1_2355), UniProt A6U412, EC 3.5.1.5
  urea + 2 H2O + H(+) = hydrogencarbonate + 2 NH4(+) [RHEA:20557]
  Location: Cytoplasm
  Evidence for the pathway: by sequence model
Step 1 of 1: Urease subunit beta, gene ureB (SaurJH1_2356), UniProt A6U413, EC 3.5.1.5
  urea + 2 H2O + H(+) = hydrogencarbonate + 2 NH4(+) [RHEA:20557]
  Location: Cytoplasm
  Evidence for the pathway: by sequence model
Step 1 of 1: Urease subunit alpha, gene ureC (SaurJH1_2357), UniProt A6U414, EC 3.5.1.5
  urea + 2 H2O + H(+) = hydrogencarbonate + 2 NH4(+) [RHEA:20557]
  Cofactors: Ni cation
  Location: Cytoplasm
  Evidence for the pathway: by sequence model
